Reaction: Protein = L-Isoleucyl-tRNA(Ile)
Not balanced or not checked.
Compounds:
- Protein (MNXM733324; seedM:cpd11463)
- L-Isoleucyl-tRNA(Ile) (MNXM741226; seedM:cpd12256)

The same reaction in each source database:
- ModelSEED: Protein = L-Isoleucyl-tRNA(Ile)

Names: R00170

Source identifiers: ModelSEED rxn05788
MetaNetX MNXR146879
